Reaction: adenosine 3',5'-bisphosphate (MNXM1103458) + H(+) (MNXM1) + sulfite (MNXM726339) + trdox (MNXM729079) = 3'-phosphoadenylyl sulfate (MNXM1104555) + Thioredoxin (MNXM741334)
Mass and charge balanced.

The same reaction in each source database:
- ModelSEED: 3-phosphoadenylylsulfate + trdrd = Adenosine 3-5-bisphosphate + H+ + Sulfite + trdox

Names: adenosine 3',5'-bisphosphate,sulfite:oxidized-thioredoxin oxidoreductase (3'-phosphoadenosine-5'-phosphosulfate -forming); Phosphoadenylyl-sulfate reductase (thioredoxin); R02021; adenosine 3',5'-bisphosphate,sulfite:oxidized-thioredoxin; adenosine 3',5'-bisphosphate,sulfite:oxidized-thioredoxin oxidoreductase; oxidoreductase (3'-phosphoadenosine-5'-phosphosulfate -forming); phosphoadenylyl-sulfate reductase (thioredoxin); phosphoadenylyl-sulfatereductase-thioredoxin; rxn26_p
EC numbers: 1.8.4.8 (phosphoadenylyl-sulfate reductase (thioredoxin))
Source identifiers: ModelSEED rxn05239, ModelSEED rxn33736
MetaNetX MNXR145906
